ly86 (ZFIN:ZDB-GENE-150709-1)
Organism: Danio rerio
Type: Gene Ontology causal activity model

Annotated activities:
- ly86 acts causally upstream of or within response to virus [mutant phenotype: PMID 27402697]
- ly86 acts causally upstream of or within innate immune response [mutant phenotype: PMID 27402697]
- ly86 acts causally upstream of or within defense response to virus [genetic interaction: PMID 25681741]